Pathway figure: PC12 cell model of neuronal differentiation
Paper: Conferring specificity on the ubiquitous Raf/MEK signalling pathway. E O'Neill, et al. Br J Cancer. 2004 Jan 26;90(2):283-288. PMC2409554, Figure 1
Text mining of the figure suggests these Homo sapiens genes: HRAS, NRAS, NGF, RAF1, MAPK1, MAP2K1, KRAS, MAP2K2, LRPAP1, EGF, BRAF, MAPK3

Caption: PC12 cell model of neuronal differentiation. This model shows how a biological response is specified by the kinetics and duration of ERK activity, which is achieved through the combinatorial integration of activating different Raf isoforms and crosstalk with the cAMP signalling system. PC12 cells differentiate in response to the nerve growth factor (NGF), but proliferate in response to the epidermal growth factor (EGF). Both growth factors utilise the Raf/MEK/ERK pathway. The biological response is determined by the duration of ERK signalling. Sustained ERK activation results in neuronal differentiation. The sustenance of ERK activity is caused by the B-Raf isoform, which is activated preferentially by NGF. Differentiation is further enhanced by activation of cAMP signalling, which inhibits Raf-1, but promotes B-Raf activity.
